GAS7: pathway-derived functional interactions
Reactome functional interaction network. Organism: Homo sapiens.

GAS7 is acted on by [expression control] EP300, NANOG, PAX5, SPI1.